# 1,2-diacyl-3-O-(beta-D-glucopyranosyl)-sn-glycerol 4-epimerase
KEGG reaction R11080

Equation:
3-D-Glucosyl-1,2-diacylglycerol <=> 1,2-Diacyl-3-beta-D-galactosyl-sn-glycerol

Compounds:
- 1,2-Diacyl-3-beta-D-galactosyl-sn-glycerol (C03692, C11H16O10R2)
- 3-D-Glucosyl-1,2-diacylglycerol (C04046, C11H16O10R2)

Substrate-product pairs:
- 1,2-Diacyl-3-beta-D-galactosyl-sn-glycerol / 3-D-Glucosyl-1,2-diacylglycerol (RC00289)

Pathways:
- Glycerolipid metabolism (map00561)
- Metabolic pathways (map01100)

Enzymes:
- monoglucosyldiacylglycerol epimerase (EC 5.1.3.34)

Orthologs:
- monoglucosyldiacylglycerol epimerase (mgdE, K20024)

Cross-references:
- RHEA: 46931
